Organism: Homo sapiens

Ligands in cell-cell communication lists:
- WNT1 (Proto-oncogene Wnt-1): listed by CellCall (via LIANA), CellChatDB (via LIANA), CellChatDB v2, ICELLNET v2, LIANA consensus, OmniPath ligrecextra; WNT signalling; secreted signaling; KEGG: hsa04310; Wnt pathway; PMID 23209147, 28733458
- WNT10A (Protein Wnt-10a): listed by CellCall (via LIANA), CellChatDB (via LIANA), CellChatDB v2, ICELLNET v2, LIANA consensus, OmniPath ligrecextra; WNT signalling; secreted signaling; KEGG: hsa04310; Wnt pathway; PMID 23209147, 28733458
- WNT3 (Proto-oncogene Wnt-3): listed by CellCall (via LIANA), CellChatDB (via LIANA), CellChatDB v2, ICELLNET v2, LIANA consensus, OmniPath ligrecextra; WNT signalling; secreted signaling; KEGG: hsa04310; Wnt pathway; PMID 23209147, 28733458
- WNT3A (Protein Wnt-3a): listed by CellCall (via LIANA), CellChatDB (via LIANA), CellChatDB v2, ICELLNET v2, LIANA consensus, OmniPath ligrecextra; WNT signalling; secreted signaling; KEGG: hsa04310; Wnt pathway; PMID 23209147, 24032637, 35303793
- WNT7A (Protein Wnt-7a): listed by CellCall (via LIANA), CellChatDB (via LIANA), CellChatDB v2, ICELLNET v2, LIANA consensus, OmniPath ligrecextra; WNT signalling; secreted signaling; KEGG: hsa04310; Wnt pathway; PMID 23209147, 28733458
- WNT7B (Protein Wnt-7b): listed by CellCall (via LIANA), CellChatDB (via LIANA), CellChatDB v2, ICELLNET v2, LIANA consensus, OmniPath ligrecextra; WNT signalling; secreted signaling; KEGG: hsa04310; Wnt pathway; PMID 23209147, 28733458
- WNT8A (Protein Wnt-8a): listed by CellCall (via LIANA), CellChatDB (via LIANA), CellChatDB v2, ICELLNET v2, LIANA consensus, OmniPath ligrecextra; WNT signalling; secreted signaling; KEGG: hsa04310; Wnt pathway; PMID 23209147, 28733458
- WNT8B (Protein Wnt-8b): listed by CellCall (via LIANA), CellChatDB (via LIANA), CellChatDB v2, ICELLNET v2, LIANA consensus, OmniPath ligrecextra; WNT signalling; secreted signaling; KEGG: hsa04310; Wnt pathway; PMID 23209147, 28733458
- WNT9A (Protein Wnt-9a): listed by CellCall (via LIANA), CellChatDB (via LIANA), CellChatDB v2, ICELLNET v2, LIANA consensus, OmniPath ligrecextra; WNT signalling; secreted signaling; KEGG: hsa04310; Wnt pathway; PMID 23209147, 28733458
- WNT9B (Protein Wnt-9b): listed by CellCall (via LIANA), CellChatDB (via LIANA), CellChatDB v2, ICELLNET v2, LIANA consensus, OmniPath ligrecextra; WNT signalling; secreted signaling; KEGG: hsa04310; Wnt pathway; PMID 23209147, 28733458
- WNT10B (Protein Wnt-10b): listed by CellCall (via LIANA), CellChatDB (via LIANA), CellChatDB v2, LIANA consensus, OmniPath ligrecextra; WNT signalling; secreted signaling; KEGG: hsa04310; PMID 23209147
- WNT16 (Protein Wnt-16): listed by CellCall (via LIANA), CellChatDB (via LIANA), CellChatDB v2, LIANA consensus, OmniPath ligrecextra; WNT signalling; secreted signaling; KEGG: hsa04310; PMID 23209147
- WNT2 (Protein Wnt-2): listed by CellCall (via LIANA), CellChatDB (via LIANA), CellChatDB v2, LIANA consensus, OmniPath ligrecextra; WNT signalling; secreted signaling; KEGG: hsa04310; PMID 23209147
- WNT2B (Protein Wnt-2b): listed by CellCall (via LIANA), CellChatDB (via LIANA), CellChatDB v2, LIANA consensus, OmniPath ligrecextra; WNT signalling; secreted signaling; KEGG: hsa04310; PMID 23209147
- WNT4 (Protein Wnt-4): listed by CellCall (via LIANA), CellChatDB (via LIANA), CellChatDB v2, LIANA consensus, OmniPath ligrecextra; WNT signalling; secreted signaling; KEGG: hsa04310; PMID 23209147
- WNT6 (Protein Wnt-6): listed by CellCall (via LIANA), CellChatDB (via LIANA), CellChatDB v2, LIANA consensus, OmniPath ligrecextra; WNT signalling; secreted signaling; KEGG: hsa04310; PMID 23209147
- WNT5B (Protein Wnt-5b): listed by ICELLNET (via LIANA), ICELLNET v2, LIANA consensus; Wnt pathway; PMID 26849959
- APCDD1 (Protein APCDD1): listed by OmniPath ligrecextra; inhibition
- BAMBI (BMP and activin membrane-bound inhibitor homolog): listed by OmniPath ligrecextra; stimulation
- RNF43 (E3 ubiquitin-protein ligase RNF43): listed by OmniPath ligrecextra; inhibition
- ZNRF3 (E3 ubiquitin-protein ligase ZNRF3): listed by OmniPath ligrecextra; inhibition

Receptor: FZD8+LRP5